MNXR185129: reaction in the MetaNetX namespace

Reaction: UDP + 2R-3S-Flavan-3-O-glucosides = UDP-alpha-D-glucose + CPD-10359
Not balanced or not checked.

The same reaction in each source database:
- ModelSEED rxn43402: UDP-glucose + CPD-10359 = UDP + H+ + 2R-3S-Flavan-3-O-glucosides
